Raftlin-2 (gene RFTN2, UniProt Q52LD8, HMDBP13733); also called Raft-linking protein 2

Organism: Homo sapiens
Specific function: Upon bacterial lipopolysaccharide stimulation, mediates clathrin-dependent internalization of TLR4 in dendritic cells, resulting in activation of TICAM1-mediated signaling and subsequent IFNB1 production. May regulate B-cell antigen receptor-mediated signaling.
Domains: Raftlin (PF15250)

Associated metabolites
Lipopolysaccharide

Gene Ontology
Biological process: response to exogenous dsRNA; dsRNA transport
Cellular component: plasma membrane

References
PMID 14702039, PMID 15815621, PMID 15489334